# DZIP1-IFT88 complex

Organism: Homo sapiens
Source: CORUM
Cell line: HEK293 cells
Purification: coimmunoprecipitation
Reference: PMID 22863007

Subunits (2):
- DZIP1 (DAZ interacting zinc finger protein 1): Cilium assembly protein DZIP1
- IFT88 (intraflagellar transport 88): Intraflagellar transport protein 88 homolog

Functions: centriole; intraciliary anterograde transport; intraciliary transport; cilium assembly
